Ligand: Mfap2
Organism: Rattus norvegicus

Receptors in cell-cell communication lists:
Notch1 (Neurogenic locus notch homolog protein 1): listed by ConnectomeDB2025; PMID 16492672